Insight into the interplay between mitochondria-regulated cell death and energetic metabolism in osteosarcoma
Insight into the interplay between mitochondria-regulated cell death and energetic metabolism in osteosarcoma. Hong Toan Lai, et al. Front Cell Dev Biol. 2022;10:948097. PMC9441498, F6

Mechanisms of action of metformin. Metformin targets mitochondrial complex I of respiratory chain, thus induces the activation of AMPK signalling pathway, resulting in the inhibition of glucogenesis and lipogenesis. The overactivation of AMPK pathway also inhibits the mTORC1 pathways, thus, protein synthesis.

Text mining of the figure suggests these Homo sapiens genes: PTEN, CDH1, CCND1
